MNXR179229: Fatty acid oxidation (Tricecanoate, C13:0)

Reaction: 5 NADH + 5 acetyl-CoA + 5 FADH2 + diphosphate + propanoyl-CoA + 16 H(+) + AMP = 5 FAD + tridecanoic acid + ATP + 6 CoA + 5 NAD(+) + 5 H2O
Mass and charge balanced.

The same reaction in each source database:
- ModelSEED rxn30479 (Fatty acid oxidation (Tricecanoate, C13:0); FAO9): 5 H2O + ATP + 5 NAD + 6 CoA + 5 FAD + Tridecanoate = 5 NADH + PPi + AMP + 5 Acetyl-CoA + 6 H+ + Propionyl-CoA + 5 FADH2
